# cyclic-di-GMP-binding protein
KEGG ortholog K09767
Symbol: yajQ

## Functional classification
* KEGG Orthology (KO) > Not Included in Pathway or Brite > Unclassified: signaling and cellular processes > Signaling proteins

## Genes in model organisms
* Escherichia coli K-12 MG1655: yajQ
* Bacillus subtilis subsp. subtilis 168: yitK
* Mycobacterium tuberculosis H37Rv: Rv0566c
* Pseudomonas aeruginosa PAO1: PA4395

## Cross-references
* COG: COG1666
* GO: 0035438

## References
* An SQ et al. Novel cyclic di-GMP effectors of the YajQ protein family control bacterial virulence. PLoS Pathog 10:e1004429 (2014) PMID:25329577
